TRF1-TIN2 complex 2

Organism: Homo sapiens

Subunits:
Adrenocortical dysplasia protein homolog (ACD, UniProt Q96AP0). Component of the shelterin complex (telosome) that is involved in the regulation of telomere length and protection. Shelterin associates with arrays of double-stranded TTAGGG repeats added by telomerase and protects chromosome ends; without its protective activity, telomeres are no longer hidden from the DNA damage surveillance and chromosome ends are inappropriately processed by DNA repair pathways. Promotes binding of POT1 to single-stranded telomeric DNA. Modulates the inhibitory effects of POT1 on telomere elongation. The ACD-POT1 heterodimer enhances telomere elongation by increasing telomerase processivity. Plays a role in shelterin complex assembly. May play a role in organogenesis.
Protection of telomeres protein 1 (POT1, UniProt Q9NUX5). Component of the telomerase ribonucleoprotein (RNP) complex that is essential for the replication of chromosome termini. Is a component of the double-stranded telomeric DNA-binding TRF1 complex which is involved in the regulation of telomere length by cis-inhibition of telomerase. Also acts as a single-stranded telomeric DNA-binding protein and thus may act as a downstream effector of the TRF1 complex and may transduce information about telomere maintenance and/or length to the telomere terminus. Component of the shelterin complex (telosome) that is involved in the regulation of telomere length and protection. Shelterin associates with arrays of double-stranded TTAGGG repeats added by telomerase and protects chromosome ends; without its protective activity, telomeres are no longer hidden from the DNA damage surveillance and chromosome ends are inappropriately processed by DNA repair pathways. Binds to two or more telomeric single-stranded 5'-TTAGGG-3' repeats (G-strand) and with high specificity to a minimal telomeric single-stranded 5'-TAGGGTTAG-3' sequence. Binds telomeric single-stranded sequences internally or at proximity of a 3'-end. Its activity is TERT dependent but it does not increase TERT activity by itself. In contrast, the ACD-POT1 heterodimer enhances telomere elongation by increasing telomerase processivity.
Telomeric repeat-binding factor 1 (TERF1, UniProt P54274). Binds the telomeric double-stranded 5'-TTAGGG-3' repeat and negatively regulates telomere length. Involved in the regulation of the mitotic spindle. Component of the shelterin complex (telosome) that is involved in the regulation of telomere length and protection. Shelterin associates with arrays of double-stranded 5'-TTAGGG-3' repeats added by telomerase and protects chromosome ends; without its protective activity, telomeres are no longer hidden from the DNA damage surveillance and chromosome ends are inappropriately processed by DNA repair pathways.
TERF1-interacting nuclear factor 2 (TINF2, UniProt Q9BSI4). Component of the shelterin complex (telosome) that is involved in the regulation of telomere length and protection. Shelterin associates with arrays of double-stranded TTAGGG repeats added by telomerase and protects chromosome ends; without its protective activity, telomeres are no longer hidden from the DNA damage surveillance and chromosome ends are inappropriately processed by DNA repair pathways. Plays a role in shelterin complex assembly. Isoform 1 may have additional role in tethering telomeres to the nuclear matrix.